1-(5Z,8Z,11Z,14Z-eicosatetraenoyl)-sn-glycero-3-phosphocholine (cpd40440) in ModelSEED biochemistry

formula C28H50NO7P, charge 0; SMILES CCCCC/C=C\C/C=C\C/C=C\C/C=C\CCCC(=O)OC[C@@H](O)COP(=O)([O-])OCC[N+](C)(C)C; InChIKey LAXQYRRMGGEGOH-JXRLJXCWSA-N

Synonyms: (2R)-2-hydroxy-3-[(5Z,8Z,11Z,14Z)-icosa-5,8,11,14-tetraenoyloxy]propyl 2-(trimethylammonio)ethyl phosphate; 1-(5Z,8Z,11Z,14Z-icosatetraenoyl)-sn-glycero-3-phosphocholine; 1-Arachidonoyl-glycero-3-phosphocholine; 1-arachidonoyl-sn-glycero-3-phosphocholine; 1-arachidonoyl-GPC; GPC(20:4n6); LPC 20:4(5Z,8Z,11Z,14Z)/0:0; LPC(20:4(5Z,8Z,11Z,14Z)/0:0)

MetaCyc CPD-22220; ChEBI 74344

Formed in:
- H2O + 1-(5Z,8Z,11Z,14Z-eicosatetraenoyl)-2-hexadecanoyl-sn-glycero-3-phosphocholine => H+ + Palmitate + 1-(5Z,8Z,11Z,14Z-eicosatetraenoyl)-sn-glycero-3-phosphocholine (rxn51310)
- H2O + 1,2-di-(5Z,8Z,11Z,14Z-eicosatetraenoyl)-sn-glycero-3-phosphocholine => H+ + Arachidonate + 1-(5Z,8Z,11Z,14Z-eicosatetraenoyl)-sn-glycero-3-phosphocholine (rxn51311)
Consumed in:
- H2O + 1-(5Z,8Z,11Z,14Z-eicosatetraenoyl)-sn-glycero-3-phosphocholine => H+ + Arachidonate + Glycerophosphocholine (rxn51258)
- H2O + 1-(5Z,8Z,11Z,14Z-eicosatetraenoyl)-sn-glycero-3-phosphocholine => H+ + Phosphocholine + 1-(5Z,8Z,11Z,14Z-eicosatetraenoyl)-sn-glycerol (rxn51294)
- H2O + 1-(5Z,8Z,11Z,14Z-eicosatetraenoyl)-sn-glycero-3-phosphocholine => H+ + Choline + 1-(5Z,8Z,11Z,14Z-eicosatetraenoyl)-sn-glycero-3-phosphate (rxn51327)